Candidate Homo sapiens genes, from OCR of the figure and alias matching: AZU1, HDLBP, SLBP, STAM2, HEBP1, GFPT1, GFPT2, OGT, EOGT, POMGNT1, POMGNT2, OGA

Caption: The hexosamine biosynthesis pathway (HBP) and glycolysis. This figure shows important metabolic intermediates for these pathways as well as the main enzymes for the HBP and protein O‐GlcNAcylation. Intermediates shared between glycolysis and HBP are shown in black, HBP‐only intermediates are shown in red, and glycolysis‐only intermediates are shown in green. Glucose metabolized to fructose‐6‐phosphate (F6P) can enter the HBP or undergo further glycolysis to generate pyruvate. GFAT (enzymes shown in ovals) is the rate‐limiting enzyme in the HBP and uses glutamine to catalyze the conversion of F6P to glucosamine‐6‐phosphate. After a series of reactions, uridine diphosphate‐β‐GlcNAc (UDP‐GlcNAc) is the end product of the HBP and serves as the donor for the enzyme O‐GlcNAc transferase (OGT) to perform O‐GlcNAc protein post‐translational modifications. The enzyme O‐GlcNAcase (OGA) removes the GlcNAc moiety from proteins. Pyruvate is the end product of glycolysis
Paper: Temporal regulation of protein O‐GlcNAc levels during pressure‐overload cardiac hypertrophy. Wei Zhong Zhu, et al. Physiol Rep. 2021 Aug;9(15):e14965. PMC8326887, F1
Pathway figure: Temporal regulation of protein O‐GlcNAc levels during pressure‐overload cardiac hypertrophy
